Organism: Homo sapiens

Regulation collected from pathway and interaction resources:
1. FYN (Tyrosine-protein kinase Fyn) acts on [this gene product] [HINT, HPRD, PhosphoPoint, SPIKE; PMID 1387715, 1717997, 1446976, 16713569]
2. Signalling regulators without a cited paper, each inhibits [this gene product]: BCL6, CSF2, IRF4, XRCC5 [Wang]
3. Signalling regulators without a cited paper, each activates [this gene product]: EGR2, IL2, IL4, LBR, PARP14, STAT6 [Wang]
4. STAT6 (Signal transducer and activator of transcription 6) induces transcription of [this gene product] [ExTRI, TRRUST, DoRothEA confidence D; PMID 12070780, 9686563, 9796920]
5. PAX5 (Paired box protein Pax-5) induces transcription of [this gene product] [ARACNe-GTEx, ENCODE-distal, ENCODE-proximal, Pavlidis2021, ReMap, TRRUST, DoRothEA confidence B; PMID 12731041, 17513763]
6. RBPJ (Recombining binding protein suppressor of hairless) induces transcription of [this gene product] [JASPAR, KEGG, KEGG-MEDICUS, Pavlidis2021, TFactS, DoRothEA confidence A; PMID 11986231, 17513763]
7. BCL6 (B-cell lymphoma 6 protein) represses transcription of [this gene product] [SIGNOR, TRRUST, DoRothEA confidence D; PMID 11342629]
8. EGR1 (Early growth response protein 1) represses transcription of [this gene product] [ENCODE-distal, GEREDB, PAZAR, RegNetwork, SIGNOR, TFactS, TRED, TRRUST, DoRothEA confidence A; PMID 9300687]
9. IRF4 (Interferon regulatory factor 4) induces transcription of [this gene product] [ARACNe-GTEx, ENCODE-distal, SIGNOR, TRRUST, DoRothEA confidence A; PMID 11342629]
10. NFATC3 (Nuclear factor of activated T-cells, cytoplasmic 3) induces transcription of [this gene product] [Pavlidis2021; PMID 17513763]
11. NFKB2 (Nuclear factor NF-kappa-B p100 subunit) induces transcription of [this gene product] [Pavlidis2021; PMID 17513763]
12. PRDM1 (PR domain zinc finger protein 1) represses transcription of [this gene product] [SIGNOR; PMID 11342629]
13. TCF3 (Transcription factor E2-alpha) induces transcription of [this gene product] [Pavlidis2021; PMID 17513763]
14. Binding partners, no direction known: ITGAX [HPRD, SPIKE; PMID 7621072, 16189514]

Intercellular roles and location: cell surface, cell surface ligand, extracellular, intracellular, plasma membrane, plasma membrane transmembrane, receptor, secreted, transmembrane, transmembrane predicted

Target: FCER2
Identifier: P06734
Protein name: Low affinity immunoglobulin epsilon Fc receptor